Relations of Homo sapiens NIPSNAP3B in Comparative Toxicogenomics Database, through Pathway Commons

NIPSNAP3B is affected by 17beta-estradiol [PMID 22574217]; Arsenic [PMID 25304211]; Vitamin E [PMID 19244175]; aflatoxin B1 [PMID 27153756]; asbestos [PMID 17297452]; avobenzone [PMID 31016361]; benzo[a]pyrene [PMID 27901495]; bis(2-ethylhexyl) phthalate [PMID 31163220]; butanal [PMID 26079696]; cisplatin [PMID 27392435]; copper(II) sulfate [PMID 19549813]; nickel atom [PMID 24768652]; pentanal [PMID 26079696]; silicon dioxide [PMID 25895662]; sunitinib [PMID 31533062]; thimerosal [PMID 27188386]; valproic acid [PMID 29154799].